Organism: Homo sapiens

Regulation collected from pathway and interaction resources:
- Binding partners, no direction known: KRT13 [HINT, IntAct; PMID 25910212, 36949045, 31515488]; KRT15 [HINT, HuRI, IntAct; PMID 25910212, 32296183]; KRT19 [HINT, HuRI, IntAct; PMID 25910212, 25416956, 31515488, 32296183]; KRT31 [HINT, HuRI, IntAct; PMID 25910212, 25416956, 32296183]; KRT38 [HINT, IntAct; PMID 25910212, 36949045, 25416956, 29892012, 31515488]; KRT40 [HINT, HuRI, IntAct; PMID 25910212, 25416956, 32296183]; SMAD3 [HPRD, SPIKE; PMID 15527767]

Intercellular roles and location: ecm, extracellular, intracellular

Target: KRT2
Identifier: P35908
Protein name: Keratin, type II cytoskeletal 2 epidermal